Pimozide
Danio rerio, Comparative Toxicogenomics Database, MeSH D010868

Interactions in context:
- Pimozide binds to and results in decreased activity of KCNH2 protein (PMID 14678746)
